MetaCyc pathway: synechoxanthin biosynthesis

12 reactions in ModelSEED biochemistry, ordered through shared intermediates.

1. rxn21001 | RXN-10648.c | beta-Carotene => 4 H+ + beta,chi-carotene
2. rxn21002 | RXN-10649.c | beta,chi-carotene => 4 H+ + chi,chi-carotene
3. rxn21004 | RXN-10650.c | H2O + chi,chi-carotene <=> 2 H+ + 18-hydroxy-chi,chi-carotene | dG'0 2.0 +/- 0.4 kcal/mol (eQuilibrator)
4. rxn21005 | RXN-10651.c | H2O + 18-hydroxy-chi,chi-carotene => 5 H+ + chi,chi-caroten-18-oate
5. rxn21006 | RXN-10652.c | H2O + chi,chi-caroten-18-oate <=> 2 H+ + 18'-hydroxy-chi,chi-caroten-18-oate | dG'0 2.0 +/- 0.4 kcal/mol (eQuilibrator)
6. rxn21007 | RXN-10653.c | H2O + 18'-hydroxy-chi,chi-caroten-18-oate => 5 H+ + chi,chi-caroten-18,18'-dioate
7. rxn47440 | unnamed reaction | beta-Carotene + 2 Acceptor <=> beta,chi-carotene + 2 Donor-H2
8. rxn40876 | unnamed reaction | 2 Acceptor + beta,chi-carotene <=> chi,chi-carotene + 2 Donor-H2 | EC 1.3.99.40
9. rxn44984 | unnamed reaction | O2 + chi,chi-carotene + Donor-H2 <=> H2O + Acceptor + 18-hydroxy-chi,chi-carotene | EC 1.14.99.M6
10. rxn42712 | unnamed reaction | H2O + 2 Acceptor + 18-hydroxy-chi,chi-carotene <=> H+ + chi,chi-caroten-18-oate + 2 Donor-H2
11. rxn48404 | unnamed reaction | O2 + chi,chi-caroten-18-oate + Donor-H2 <=> H2O + Acceptor + 18'-hydroxy-chi,chi-caroten-18-oate
12. rxn46217 | unnamed reaction | H2O + 2 Acceptor + 18'-hydroxy-chi,chi-caroten-18-oate <=> H+ + chi,chi-caroten-18,18'-dioate + 2 Donor-H2

Classes: C40 Carotenoid Biosynthesis; Tetraterpenoid Biosynthesis; Carotenoid Biosynthesis; Terpenoid Biosynthesis; Secondary Metabolite Biosynthesis